Caption: Overview of metabolic pathway in microalgae for lipid synthesis
Paper: Proteomic approaches in microalgae: perspectives and applications. Vishal Anand, et al. 3 Biotech. 2017 Jul;7(3):197. PMC5493573, F1
Pathway figure: Overview of metabolic pathway in microalgae for lipid synthesis
